Caption: Cartoon of Metabolite Changes in Response to Oligomycin Inhibition of the ATP Synthase and of Lines with Downregulated δ-Subunit Expression.The data from , , and , and Supplemental Figure 5 online were layered onto a metabolic pathway cartoon and statistically significant changes in metabolite abundance compared with controls are shown by colors. For oligomycin, changes in metabolites are indicated by two adjacent squares (first square, 1 h; second square, 4 h). An increase is denoted red (pink, increase < twofold; red, increase > twofold), and a decrease is denoted blue (light blue, decrease > 0.5; dark blue, decrease < 0.5). For δRNAi1, significant increases compared with the empty vector line are indicated as separate red boxes. Empty boxes indicate no change. Gluc, Glc; UDP-gluc, UDP-Glc; Gluc-6-P, Glc-6-phosphate; F-6-P, Fru-6-phosphate; F-1,6-BP, Fru-1,6-bisphosphate; 3-PG, 3-phosphoglycerate; PEP, phosphoenolpyruvate; Lac, lactate; Pyr, pyruvate; GHB, γ-hydroxybutyric acid; Ac-CoA, acetyl CoA; Cit, citrate; Isocit, isocitrate; 2-OG, 2-oxoglutarate; Succ-CoA, succinyl CoA; Succ, succinate; Fum, fumarate; Mal, malate; OAA, oxaloacetate; ATP in yellow symbol indicates ATP produced by the reaction; ATP in green denotes ATP consumed by the reaction. Solid arrows indicate enzymatic reactions; dashed arrow indicates the shunt.
Paper: Downregulation of the δ-Subunit Reduces Mitochondrial ATP Synthase Levels, Alters Respiration, and Restricts Growth and Gametophyte Development in Arabidopsis. Daniela A. Geisler, et al. Plant Cell. 2012 Jul;24(7):2792-2811. PMC3426115, F8
Pathway figure: Downregulation of the D-Subunit Reduces Mitochondrial ATP Synthase Levels, Alters Respiration, and Restricts Growth and Gametophyte Development in Arabidopsis
